Reaction: 2 PMF [side 1] + NADH [side 1] + Ubiquinone [side 1] = 2 PMF [side 2] + NAD(+) [side 1] + Ubiquinol [side 1]
Not balanced or not checked. Transport between compartments.
Compounds:
- PMF (MNXM01; mnx:PMF), H, charge 1, SMILES [H+]
- NADH (MNXM10; chebi:57945), C21H27N7O14P2, charge -2, SMILES NC(=O)C1=CN([C@@H]2O[C@H](COP(=O)([O-])OP(=O)([O-])OC[C@H]3O[C@@H](N4C=NC5=C4N=CN=C5N)[C@H](O)[C@@H]3O)[C@@H](O)[C@H]2O)C=CC1
- Ubiquinone (MNXM9201; biggM:q)
- NAD(+) (MNXM8; chebi:57540), C21H26N7O14P2, charge -1, SMILES NC(=O)C1=CC=C[N+]([C@@H]2O[C@H](COP(=O)([O-])OP(=O)([O-])OC[C@H]3O[C@@H](N4C=NC5=C4N=CN=C5N)[C@H](O)[C@@H]3O)[C@@H](O)[C@H]2O)=C1
- Ubiquinol (MNXM9199; biggM:qh2)

The same reaction in each source database:
- BiGG: Nicotinamide adenine dinucleotide [cytosol] + 2 H+ [extracellular] + Ubiquinol [cytosol] = 3 H+ [cytosol] + Nicotinamide adenine dinucleotide - reduced [cytosol] + Ubiquinone [cytosol]

Names: NADH dehydrogenase

Source identifiers: BiGG NADHDH
MetaNetX MNXR143256
